EC 2.4.1.329: sucrose 6F-phosphate phosphorylase (BRENDA)
Reaction: sucrose 6F-phosphate + phosphate = alpha-D-glucopyranose 1-phosphate + beta-D-fructofuranose 6-phosphate
Class: Transferases > Glycosyltransferases > Hexosyltransferases
Synonyms: sucrose 6'-phosphate phosphorylase
BRENDA pathways: metabolism of disaccharids
KEGG pathways: Starch and sucrose metabolism
MetaCyc pathways: sucrose degradation IV (sucrose phosphorylase)

Protein in Thermoanaerobacterium thermosaccharolyticum: spp (D9TT09) [Verhaeghe 2014, Franceus 2020]
Natural substrates and products in Thermoanaerobacterium thermosaccharolyticum: sucrose 6F-phosphate + phosphate -> alpha-D-glucopyranose 1-phosphate + beta-D-fructofuranose 6-phosphate [Verhaeghe 2014]
Substrates and products in Thermoanaerobacterium thermosaccharolyticum: alpha-D-glucopyranose 1-phosphate + beta-D-fructofuranose -> sucrose 6F-phosphate + phosphate [Verhaeghe 2014]; alpha-D-glucopyranose 1-phosphate + beta-D-fructofuranose 6-phosphate -> sucrose 6F-phosphate + phosphate [Verhaeghe 2014]; alpha-D-glucopyranose 1-phosphate + beta-D-fructofuranose 6-phosphate <=> sucrose 6F-phosphate + phosphate [Verhaeghe 2014]; no activity with trehalose 6-phosphate [Verhaeghe 2014]; enzyme also acts on sucrose, reaction of EC 2.4.1.7, with lower activity. No substrate for phosphorolysis: trehalose 6-phosphate. No substrates for synthesis: D-psicose, alpha-D-glucose 1-phosphate, D-glucose 6-phosphate, D-glucose, D-mannose, D-galactose, D-maltose, maltodextrin DE-15 [Verhaeghe 2014]; sucrose + phosphate <=> alpha-D-glucopyranose 1-phosphate + beta-D-fructofuranose (51% compared to the activity with sucrose 6F-phosphate) [Verhaeghe 2014]; sucrose 6F-phosphate + phosphate <=> alpha-D-glucopyranose 1-phosphate + beta-D-fructofuranose 6-phosphate [Verhaeghe 2014]; sucrose 6F-phosphate + phosphate -> alpha-D-glucopyranose 1-phosphate + beta-D-fructofuranose 6-phosphate (clear preference for sucrose 6F-phosphate) [Franceus 2020]
KM in Thermoanaerobacterium thermosaccharolyticum: 6.9 mM for phosphate (pH 6.5, 55°C) [Verhaeghe 2014]; 12.7 mM for sucrose 6F-phosphate (pH 6.5, 55°C) [Verhaeghe 2014]; 15.1 mM for beta-D-fructofuranose 6-phosphate (pH 6.0, 55°C) [Verhaeghe 2014]; 15.6 mM for alpha-D-glucopyranose 1-phosphate (pH 6.0, 55°C) [Verhaeghe 2014]; 41.6 mM for beta-D-fructofuranose (pH 6.0, 55°C) [Verhaeghe 2014]; 76.5 mM for sucrose (pH 6.5, 55°C) [Verhaeghe 2014]; 1-3 mM for sucrose 6F-phosphate (pH and temperature not specified in the publication) [Franceus 2020]
kcat in Thermoanaerobacterium thermosaccharolyticum: 14.4 s-1 for alpha-D-glucopyranose 1-phosphate (pH 6.0, 55°C) [Verhaeghe 2014]; 16.9 s-1 for beta-D-fructofuranose (pH 6.0, 55°C) [Verhaeghe 2014]; 24.2 s-1 for beta-D-fructofuranose 6-phosphate (pH 6.0, 55°C) [Verhaeghe 2014]; 59.3 s-1 for phosphate (pH 6.5, 55°C) [Verhaeghe 2014]; 66.2 s-1 for sucrose (pH 6.5, 55°C) [Verhaeghe 2014]; 82.6 s-1 for sucrose 6F-phosphate (pH 6.5, 55°C) [Verhaeghe 2014]
kcat/KM in Thermoanaerobacterium thermosaccharolyticum: 0.4 mM-1 s-1 for beta-D-fructofuranose (pH 6.0, 55°C) [Verhaeghe 2014]; 0.4 mM-1 s-1 for beta-D-fructofuranose 6-phosphate (pH 6.0, 55°C) [Verhaeghe 2014]; 0.9 mM-1 s-1 for sucrose (pH 6.5, 55°C) [Verhaeghe 2014]; 0.9 mM-1 s-1 for alpha-D-glucopyranose 1-phosphate (pH 6.0, 55°C) [Verhaeghe 2014]; 1.6 mM-1 s-1 for beta-D-fructofuranose 6-phosphate (pH 6.0, 55°C) [Verhaeghe 2014]; 6.5 mM-1 s-1 for sucrose 6F-phosphate (pH 6.5, 55°C) [Verhaeghe 2014]; 8.6 mM-1 s-1 for phosphate (pH 6.5, 55°C) [Verhaeghe 2014]
Variants in Thermoanaerobacterium thermosaccharolyticum: H344Y (decreased ratio of activity on phosphorylated fructose over fructose) [Verhaeghe 2014]; K301A (displays similar activities as the wild type enzyme) [Verhaeghe 2014]; R134A (decreased ratio of activity on phosphorylated fructose over fructose) [Verhaeghe 2014]; R135A (displays similar activities as the wild type enzyme) [Verhaeghe 2014]
Subunits in Thermoanaerobacterium thermosaccharolyticum: x * 56000 SDS-PAGE, x * 56700, calculated [Verhaeghe 2014]
Molecular weight in Thermoanaerobacterium thermosaccharolyticum: 56000 Da (x * 56000 SDS-PAGE, x * 56700, calculated) [Verhaeghe 2014]; 56700 Da (x * 56000 SDS-PAGE, x * 56700, calculated) [Verhaeghe 2014]
pH optimum in Thermoanaerobacterium thermosaccharolyticum: 6 (synthesis reaction) [Verhaeghe 2014]; 6 (synthetic reaction) [Verhaeghe 2014]; 6.5 (phosphorolysis) [Verhaeghe 2014]; 6.5 (phosphorolytic reaction) [Verhaeghe 2014]
Temperature optimum in Thermoanaerobacterium thermosaccharolyticum: 55 °C [Verhaeghe 2014, Franceus 2020]
Thermal stability in Thermoanaerobacterium thermosaccharolyticum: 60 °C (half-life 60 h) [Verhaeghe 2014]; 60 °C (half-life: 60 h) [Verhaeghe 2014]; 79 °C (melting temperature) [Verhaeghe 2014, Franceus 2020]
Cloning in Thermoanaerobacterium thermosaccharolyticum: expression in Escherichia coli [Verhaeghe 2014]
Names used in Thermoanaerobacterium thermosaccharolyticum: sucrose 6'-phosphate phosphorylase [Verhaeghe 2014]; SPP [Franceus 2020]

Protein in Ilumatobacter coccineus: YM304_32550 (A0A6C7EEG6) [Franceus 2019, Franceus 2020]
Natural substrates and products in Ilumatobacter coccineus: sucrose 6F-phosphate + phosphate -> alpha-D-glucopyranose 1-phosphate + beta-D-fructofuranose 6-phosphate [Franceus 2020]
Substrates and products in Ilumatobacter coccineus: alpha-D-glucose 1-phosphate + D-fructose 6-phosphate <=> sucrose 6F-phosphate + phosphate [Franceus 2019]; enzyme displays strict specificity for substrates alpha-D-glucose 1-phosphate and beta-D-fructose 6-phosphate [Franceus 2019]; sucrose 6F-phosphate + phosphate <=> alpha-D-glucopyranose 1-phosphate + D-fructofuranose 6-phosphate [Franceus 2019]; sucrose 6F-phosphate + phosphate -> alpha-D-glucopyranose 1-phosphate + beta-D-fructofuranose 6-phosphate (strictly specific to sucrose 6F-phosphate) [Franceus 2020]
KM in Ilumatobacter coccineus: 2 mM for D-fructose 6-phosphate (wild-type, pH 6.5, 35°C) [Franceus 2019]; 2.8 mM for D-fructose 6-phosphate (mutant Y377H, pH 6.5, 35°C) [Franceus 2019]; 3-3.2 mM for D-fructose 6-phosphate (mutant K434A, pH 6.5, 35°C) [Franceus 2019]; 3.3 mM for D-fructose 6-phosphate (mutant K152A, pH 6.5, 35°C) [Franceus 2019]; 6.3 mM for D-fructose 6-phosphate (mutant K364S, pH 6.5, 35°C) [Franceus 2019]; 7.8 mM for phosphate (wild-type, pH 6.0, 35°C) [Franceus 2019]; 10.6 mM for D-fructose 6-phosphate (mutant K434R, pH 6.5, 35°C) [Franceus 2019]; 11.3 mM for sucrose 6F-phosphate (wild-type, pH 6.0, 35°C) [Franceus 2019]; 18.8 mM for alpha-D-glucose 1-phosphate (wild-type, pH 6.5, 35°C) [Franceus 2019]
kcat in Ilumatobacter coccineus: 0.61 s-1 for D-fructose 6-phosphate (mutant K364S, pH 6.5, 35°C) [Franceus 2019]; 0.8 s-1 for D-fructose 6-phosphate (mutant Y377H, pH 6.5, 35°C) [Franceus 2019]; 1.42 s-1 for D-fructose 6-phosphate (mutant K152A, pH 6.5, 35°C) [Franceus 2019]; 3.5 s-1 for D-fructose 6-phosphate (mutant K434A, pH 6.5, 35°C) [Franceus 2019]; 6.84 s-1 for D-fructose 6-phosphate (mutant K434R, pH 6.5, 35°C) [Franceus 2019]; 40 s-1 for D-fructose 6-phosphate (wild-type, pH 6.5, 35°C) [Franceus 2019]; 45 s-1 for alpha-D-glucose 1-phosphate (wild-type, pH 6.5, 35°C) [Franceus 2019]; 110 s-1 for phosphate (wild-type, pH 6.0, 35°C) [Franceus 2019]; 126 s-1 for sucrose 6F-phosphate (wild-type, pH 6.0, 35°C) [Franceus 2019]
kcat/KM in Ilumatobacter coccineus: 2.4 mM-1 s-1 for alpha-D-glucose 1-phosphate (wild-type, pH 6.5, 35°C) [Franceus 2019]; 11.2 mM-1 s-1 for sucrose 6F-phosphate (wild-type, pH 6.0, 35°C) [Franceus 2019]; 14.1 mM-1 s-1 for phosphate (wild-type, pH 6.0, 35°C) [Franceus 2019]; 20 mM-1 s-1 for D-fructose 6-phosphate (wild-type, pH 6.5, 35°C) [Franceus 2019]
Specific activity in Ilumatobacter coccineus: 45 µmol/min/mg (pH 6.5, 35°C) [Franceus 2019]
Variants in Ilumatobacter coccineus: K364S (mutation to corresponding residue of the Thermoanaerobacterium thermosaccharolyticum enzyme, decrease in kcat value) [Franceus 2019]; K434A (strong decrease in kcat value) [Franceus 2019]; K434R (mutation to corresponding residue of the Thermoanaerobacterium thermosaccharolyticum enzyme, decrease in kcat value) [Franceus 2019]; R152A (mutation to corresponding residue of the Thermoanaerobacterium thermosaccharolyticum enzyme, decrease in kcat value) [Franceus 2019]; Y377H (mutation to corresponding residue of the Thermoanaerobacterium thermosaccharolyticum enzyme, decrease in kcat value) [Franceus 2019]
Subunits in Ilumatobacter coccineus: x * 59900, SDS-PAGE, recombinant protein [Franceus 2019]
pH optimum in Ilumatobacter coccineus: 6 (phosphorolysis of sucrose 6F-phosphate) [Franceus 2019]; 6.5 (synthesis of sucrose 6F-phosphate) [Franceus 2019]
pH range in Ilumatobacter coccineus: 5.5-8 (more than 50% of maximum activity, synthesis of sucrose 6F-phosphate) [Franceus 2019]
Temperature optimum in Ilumatobacter coccineus: 35 °C [Franceus 2019]
Crystal structure in Ilumatobacter coccineus: structure at 2.05 A resolution, comparison with structure of the Thermoanaerobacterium thermosaccharolyticum enzyme. The residues participating in hydrogen bonds with the phosphate are Arg152, Lys364, Lys434, and Tyr377 [Franceus 2019]
Cloning in Ilumatobacter coccineus: expression in Escherichia coli [Franceus 2019]
Names used in Ilumatobacter coccineus: YM304_32550 [Franceus 2019]; SPP [Franceus 2020]

Protein in [Ruminococcus] gnavus: G4T4R6 [Tauzin 2019]
Substrates and products in [Ruminococcus] gnavus: alpha-D-glucopyranose 1-phosphate + beta-D-fructofuranose 6-phosphate <=> sucrose 6F-phosphate + phosphate [Tauzin 2019]; enzyme displays selective activity on sucrose 6F-phosphate acting both in phosphorolysis releasing alpha-D-glucose-1-phosphate and alpha-D-fructose-6-phosphate, and in reverse phosphorolysis from alpha-D-glucose-1-phosphate and alpha-D-fructose-6-phosphate to sucrose 6F-phosphate. No substrates: sucrose, D-fructose, D-glucose, D-galalctose, D-mannose, D-N-acetylgalactosamine, D-xylose, maltotetraose, maltoheptaose [Tauzin 2019]; sucrose 6F-phosphate + phosphate <=> alpha-D-glucopyranose 1-phosphate + beta-D-fructofuranose 6-phosphate [Tauzin 2019]
KM in [Ruminococcus] gnavus: 1.7 mM for sucrose 6F-phosphate (pH 6, 40°C) [Tauzin 2019]
kcat in [Ruminococcus] gnavus: 740 s-1 for sucrose 6F-phosphate (pH 6, 40°C) [Tauzin 2019]
kcat/KM in [Ruminococcus] gnavus: 435.3 mM-1 s-1 for sucrose 6F-phosphate (pH 6, 40°C) [Tauzin 2019]
Subunits in [Ruminococcus] gnavus: monomer (1 * 55000, SDS-PAGE, 1 * 55165, calculated from sequence) [Tauzin 2019]
Molecular weight in [Ruminococcus] gnavus: 55000 Da (gel filtration) [Tauzin 2019]
Cloning in [Ruminococcus] gnavus: expression in Escherichia coli [Tauzin 2019]
Names used in [Ruminococcus] gnavus: RUGNEv3_61221 (locus name) [Tauzin 2019]

Protein in Thermoanaerobacterium thermosaccharolyticum DSM 571: spp (D9TT09) [Verhaeghe 2014, Franceus 2020]
Substrates and products in Thermoanaerobacterium thermosaccharolyticum DSM 571: alpha-D-glucopyranose 1-phosphate + beta-D-fructofuranose 6-phosphate <=> sucrose 6F-phosphate + phosphate [Verhaeghe 2014]; enzyme also acts on sucrose, reaction of EC 2.4.1.7, with lower activity. No substrate for phosphorolysis: trehalose 6-phosphate. No substrates for synthesis: D-psicose, alpha-D-glucose 1-phosphate, D-glucose 6-phosphate, D-glucose, D-mannose, D-galactose, D-maltose, maltodextrin DE-15 [Verhaeghe 2014]; sucrose 6F-phosphate + phosphate <=> alpha-D-glucopyranose 1-phosphate + beta-D-fructofuranose 6-phosphate [Verhaeghe 2014]; sucrose 6F-phosphate + phosphate -> alpha-D-glucopyranose 1-phosphate + beta-D-fructofuranose 6-phosphate (clear preference for sucrose 6F-phosphate) [Franceus 2020]

Protein in Ilumatobacter coccineus YM16-304: YM304_32550 (A0A6C7EEG6) [Franceus 2019]
Substrates and products in Ilumatobacter coccineus YM16-304: alpha-D-glucose 1-phosphate + D-fructose 6-phosphate <=> sucrose 6F-phosphate + phosphate [Franceus 2019]; enzyme displays strict specificity for substrates alpha-D-glucose 1-phosphate and beta-D-fructose 6-phosphate [Franceus 2019]; sucrose 6F-phosphate + phosphate <=> alpha-D-glucopyranose 1-phosphate + D-fructofuranose 6-phosphate [Franceus 2019]

Protein in Mediterraneibacter gnavus: studied in [Franceus 2020]
Natural substrates and products in Mediterraneibacter gnavus: sucrose 6F-phosphate + phosphate -> alpha-D-glucopyranose 1-phosphate + beta-D-fructofuranose 6-phosphate [Franceus 2020]
Substrates and products in Mediterraneibacter gnavus: sucrose 6F-phosphate + phosphate -> alpha-D-glucopyranose 1-phosphate + beta-D-fructofuranose 6-phosphate (strictly specific to sucrose 6F-phosphate) [Franceus 2020]
Names used in Mediterraneibacter gnavus: SPP [Franceus 2020]

Protein in Ilumatobacter coccineus NBRC 103263: YM304_32550 (A0A6C7EEG6) [Franceus 2020]
Natural substrates and products in Ilumatobacter coccineus NBRC 103263: sucrose 6F-phosphate + phosphate -> alpha-D-glucopyranose 1-phosphate + beta-D-fructofuranose 6-phosphate [Franceus 2020]
Substrates and products in Ilumatobacter coccineus NBRC 103263: sucrose 6F-phosphate + phosphate -> alpha-D-glucopyranose 1-phosphate + beta-D-fructofuranose 6-phosphate (strictly specific to sucrose 6F-phosphate) [Franceus 2020]

References:
[Verhaeghe 2014] Verhaeghe, T.; Aerts, D.; Diricks, M.; Soetaert, W.; Desmet, T. The quest for a thermostable sucrose phosphorylase reveals sucrose 6'-phosphate phosphorylase as a novel specificity (2014), Appl. Microbiol. Biotechnol., 98, 7027-7037.
[Franceus 2019] Franceus, J.; Capra, N.; Desmet, T.; Thunnissen, A. Structural comparison of a promiscuous and a highly specific sucrose 6F-phosphate phosphorylase (2019), Int. J. Mol. Sci., 20, 3906 .
[Tauzin 2019] Tauzin, A.; Bruel, L.; Laville, E.; Nicoletti, C.; Navarro, D.; Henrissat, B.; Perrier, J.; Potocki-Veronese, G.; Giardina, T.; Lafond, M. Sucrose 6F-phosphate phosphorylase A novel insight in the human gut microbiome (2019), Microb. Genom., 5, 1-14 .
[Franceus 2020] Franceus, J.; Desmet, T. Sucrose phosphorylase and related enzymes in glycoside hydrolase family 13 Discovery, application and engineering (2020), Int. J. Mol. Sci., 21, 2526.